leukocyte receptor cluster member 1
KEGG ortholog K28610
Symbol: LENG1

## Genes in model organisms
* Homo sapiens (human): LENG1
* Drosophila melanogaster (fruit fly): CG12818
* Arabidopsis thaliana (thale cress): AT4G16535
* Oryza sativa japonica (Japanese rice): 4349069
